Organism: Homo sapiens
Source: TRRUST v2
Content: regulatory links found by sentence-based text mining and checked by hand

Activated targets (1):
- BMP4 (bone morphogenetic protein 4): PMID 17873379

Transcription factor: FOXL1 (forkhead box L1)
